Aldopyranose (cpd31259) in ModelSEED biochemistry

KEGG C20655

Consumed in:
- NAD + Aldopyranose <=> NADH + H+ + Aldono-1,5-lactone (rxn40226)
- NADP + Aldopyranose <=> NADPH + H+ + Aldono-1,5-lactone (rxn40227)